Zinc Sulfate
Caenorhabditis elegans, Comparative Toxicogenomics Database, MeSH D019287

Zinc Sulfate results in increased expression of mRNA:
- numr-1 (PMID 20501697)

Interactions in context:
- CDF-1 results in decreased susceptibility to Zinc Sulfate (PMID 18505880)
- SUR-7 affects the susceptibility to Zinc Sulfate (PMID 18505880)
